hydrogen sulfide + 3 NAD(+) + 3 H2O = sulfite + 3 NADH + 4 H(+)
Rhea reaction RHEA:55316

Left side:
- hydrogen sulfide [hydrosulfide]: CHEBI:29919; formula HS, charge -1; SMILES [SH-]
- 3 x NAD(+) [NAD(1−)]: CHEBI:57540; formula C21H26N7O14P2, charge -1; SMILES NC(=O)c1ccc[n+]([C@@H]2O[C@H](COP(=O)([O-])OP(=O)([O-])OC[C@H]3O[C@@H](n4cnc5c(N)ncnc54)[C@H](O)[C@@H]3O)[C@@H](O)[C@H]2O)c1
- 3 x H2O [water]: CHEBI:15377; formula H2O, charge 0; SMILES O
Right side:
- sulfite: CHEBI:17359; formula O3S, charge -2; SMILES O=S([O-])[O-]
- 3 x NADH [NADH(2−)]: CHEBI:57945; formula C21H27N7O14P2, charge -2; SMILES NC(=O)C1=CN([C@@H]2O[C@H](COP(=O)([O-])OP(=O)([O-])OC[C@H]3O[C@@H](n4cnc5c(N)ncnc54)[C@H](O)[C@@H]3O)[C@@H](O)[C@H]2O)C=CC1
- 4 x H(+) [hydron]: CHEBI:15378; formula H, charge 1; SMILES [H+]
Reaction SMILES (left to right): [H][S-].NC(=O)C1=CC=C[N+]([C@@H]2O[C@H](COP(=O)([O-])OP(=O)([O-])OC[C@H]3O[C@@H](N4C=NC5=C4N=CN=C5N)[C@H](O)[C@@H]3O)[C@@H](O)[C@H]2O)=C1.NC(=O)C1=CC=C[N+]([C@@H]2O[C@H](COP(=O)([O-])OP(=O)([O-])OC[C@H]3O[C@@H](N4C=NC5=C4N=CN=C5N)[C@H](O)[C@@H]3O)[C@@H](O)[C@H]2O)=C1.NC(=O)C1=CC=C[N+]([C@@H]2O[C@H](COP(=O)([O-])OP(=O)([O-])OC[C@H]3O[C@@H](N4C=NC5=C4N=CN=C5N)[C@H](O)[C@@H]3O)[C@@H](O)[C@H]2O)=C1.[H]O[H].[H]O[H].[H]O[H]>>O=S([O-])[O-].NC(=O)C1=CN([C@@H]2O[C@H](COP(=O)([O-])OP(=O)([O-])OC[C@H]3O[C@@H](N4C=NC5=C4N=CN=C5N)[C@H](O)[C@@H]3O)[C@@H](O)[C@H]2O)C=CC1.NC(=O)C1=CN([C@@H]2O[C@H](COP(=O)([O-])OP(=O)([O-])OC[C@H]3O[C@@H](N4C=NC5=C4N=CN=C5N)[C@H](O)[C@@H]3O)[C@@H](O)[C@H]2O)C=CC1.NC(=O)C1=CN([C@@H]2O[C@H](COP(=O)([O-])OP(=O)([O-])OC[C@H]3O[C@@H](N4C=NC5=C4N=CN=C5N)[C@H](O)[C@@H]3O)[C@@H](O)[C@H]2O)C=CC1.[H+].[H+].[H+].[H+]
Status: approved, chemically balanced.
Cross-references: KEGG R10146

Enzymes curated in Swiss-Prot (2 proteins, 2 organisms):
- Salmonella typhi: asrC, Anaerobic sulfite reductase subunit C (P0A1Y3)
- Salmonella typhimurium (strain LT2 / SGSC1412 / ATCC 700720): asrC, Anaerobic sulfite reductase subunit C (P0A1Y2)

Literature: PMID:1704886
